H+-transporting two-sector ATPase (F-type, bacterial) (EC 7.1.2.2): catalytic mechanism

The F0 subunit of E.coli ATP synthase is involved in proton translocation across the membrane from the periplasm to the cytoplasm. Structurally it shows a high degree of similarity to the mitochondrial and cytoplasmic versions of the enzyme, indicating that a common mechanism of ATP synthesis is used by all. The ATP synthase can also function in the reverse direction, where ATP hydrolysis by the F1 (soluble) subunit is coupled to movement of protons across the membrane against the concentration gradient rather than with it. The components of the ATP synthase F0 subunit are one a, 2 b and 12 c units which interact together to allow rotation to occur, driving ATP synthesis.
Reference protein: ATP synthase subunit c, atpE (P68699) of Escherichia coli (strain K12); ATP synthase subunit a, atpB (P0AB98) of Escherichia coli (strain K12)
Reaction: ATP(4-) (CHEBI:30616) + hydron (CHEBI:15378) + water (CHEBI:15377) => ADP(3-) (CHEBI:456216) + 2 hydron (CHEBI:15378) + hydrogenphosphate (CHEBI:43474)

Mechanism proposal 1 (rating 3 of 3): The synthesis of ATP occurs through proton translocation across the membrane. A proton is picked up by Asn 214 on the periplasmic side where the H+ concentration is high. This is then passed to Asp 61, causing the breaking of a salt bridge between this residue and Arg 210. As a result, the Asp 61 residue moves away from the Arg 210, causing the helix to move with it and the rotation of around 30 degrees relative to the a domain which leads to conformational changes in the F1 subunit and consequential ATP synthesis. The proton is passed from Asp 61 to the cytoplasm via Ser 206, so that the Asp 61 can accept another proton from the periplasm and continue the cycle.
Step 1. Asn214 (M) accepts a proton from the periplasmic side.
Step 2. Asp 61 (L) accepts a proton from Asn 214 (M) which results in the breaking of a salt bridge between this residue and Arg 210. As a result, the Asp 61 residue moves away from the Arg 210, causing the helix to move with it and the rotation of around 30 degrees relative to the a domain.
Step 3. The proton is transferred from Asp 61 (L) to Ser 206 (M) which then releases a proton into the cytoplasm. As result the helix containing Asp 61 (M) rotates back to its original conformation so that it is ready to receive another proton.
Chemical components: overall reactant used, proton transfer, native state of enzyme regenerated, overall product formed
References: Kinetics of inactivation of the F1F0 ATPase of Propionigenium modestum by dicyclohexylcarbodiimide in relationship to hydrogen ion and sodium concentration: Probing the binding site for the coupling ions (PMID:8399181); Structural changes linked to proton translocation by subunit c of the ATP synthase. (PMID:10580496); On the Role of Arg-210 and Glu-219 of Subunit a in Proton Translocation by the Escherichia coliF0F1-ATP Synthase (PMID:9405480); Insights into the Molecular Mechanism of Rotation in the Fo Sector of ATP Synthase (PMID:14990464); Structure of Ala24/Asp61 → Asp24/Asn61 Substituted SubunitcofEscherichia coliATP Synthase: Implications for the Mechanism of Proton Transport and Rotary Movement in the FoComplex† (PMID:11969414); Combined mathematical methods in the description of the F(o)F(1)-ATP synthase catalytic cycle. (PMID:23499574); Realistic simulations of the coupling between the protomotive force and the mechanical rotation of the F0-ATPase. (PMID:22927379)

Catalytic residues:
- Asn214 (Asn214 in PDB 1c17 chain M, CATH 1.20.120.220): proton acceptor
- Ser206 (Ser206 in PDB 1c17 chain M, CATH 1.20.120.220): proton acceptor, proton donor, proton relay
- Asp61 (Asp61 in PDB 1c17 chain L, CATH 1.20.20.10): electrostatic stabiliser, proton acceptor, proton donor
- Arg210 (Arg210 in PDB 1c17 chain M, CATH 1.20.120.220): electrostatic stabiliser
